Regulon: SO0193 regulon
Species: Shewanella oneidensis MR-1
Database: RegPrecise 3
Biological process: Fatty acid metabolism
Regulator family: TetR
Regulator locus tag: SO_0193
Regulog: SO0193 - Shewanellaceae
Regulator type: Transcription factor
Regulation mode: repressor
Size: 2 genes in 1 operons
Method: comparative genomics reconstruction; positions are relative to the first gene's start codon

Regulated operons:
Operon SO0193-lplT
  Site: ATTTTGAACGTTGTTTTTTAT at -66 (score 6.2)
  SO0193 (SO_0193): fatty acid metabolism/phospholipid synthesis transcriptional regulator, TetR family
  lplT (SO_0194): Lysophospholipid transporter LplT / 2-acylglycerophosphoethanolamine acyltransferase (EC 2.3.1.40) / Acyl-[acyl-carrier-protein] synthetase (EC 6.2.1.20)
